Reaction: H(+) [side 1] + ADP [side 1] + 2-methoxy-17beta-estradiol [side 2] + phosphate [side 1] = ATP [side 1] + 2-methoxy-17beta-estradiol [side 1] + H2O [side 1]
Mass and charge balanced. Transport between compartments.
Compounds:
- H(+) (MNXM1; mnx:PROTON), H, charge 1, SMILES [H+]
- ADP (MNXM40333; chebi:456216), C10H12N5O10P2, charge -3, SMILES NC1=NC=NC2=C1N=CN2[C@@H]1O[C@H](COP(=O)([O-])OP(=O)([O-])[O-])[C@@H](O)[C@H]1O
- 2-methoxy-17beta-estradiol (MNXM736913; chebi:28955), C19H26O3, charge 0, SMILES COC1=CC2=C(C=C1O)CC[C@@H]1[C@@H]2CC[C@]2(C)[C@@H](O)CC[C@@H]12
- phosphate (MNXM9; chebi:43474), HO4P, charge -2, SMILES [H]OP(=O)([O-])[O-]
- ATP (MNXM3; chebi:30616), C10H12N5O13P3, charge -4, SMILES NC1=NC=NC2=C1N=CN2[C@@H]1O[C@H](COP(=O)([O-])OP(=O)([O-])OP(=O)([O-])[O-])[C@@H](O)[C@H]1O
- H2O (WATER; mnx:WATER), H2O, charge 0, SMILES [H]O[H]

The same reaction in each source database:
- BiGG: ADP C10H12N5O10P2 [cytosol] + H+ [cytosol] + Phosphate [cytosol] + 2-Methoxyestradiol-17beta [extracellular] = ATP C10H12N5O13P3 [cytosol] + H2O H2O [cytosol] + 2-Methoxyestradiol-17beta [cytosol]
- VMH: Water [cytosol] + ATP [cytosol] + 2-Methoxyestradiol-17beta [cytosol] => h [cytosol] + ADP [cytosol] + hydrogenphosphate [cytosol] + 2-Methoxyestradiol-17beta [extracellular]

Names: Transport of 2-Methoxyestradiol-17Beta, Extracellular

Source identifiers: BiGG C05302te, VMH C05302te
MetaNetX MNXR154952
